Pathway: L-tryptophan biosynthesis
Organism: Desulfotalea psychrophila (strain LSv54 / DSM 12343)

Class: Amino-acid biosynthesis

Sub-pathway: L-tryptophan from chorismate
Step 2 of 5: Anthranilate phosphoribosyltransferase, gene trpD (DP1621), UniProt Q6AMS5, EC 2.4.2.18
  N-(5-phospho-beta-D-ribosyl)anthranilate + diphosphate = 5-phospho-alpha-D-ribose 1-diphosphate + anthranilate [RHEA:11768]
  Cofactors: Mg(2+)
  Function: Catalyzes the transfer of the phosphoribosyl group of 5-phosphorylribose-1-pyrophosphate (PRPP) to anthranilate to yield N-(5'-phosphoribosyl)-anthranilate (PRA).
  Evidence for the pathway: by sequence model
Step 4 of 5: Indole-3-glycerol phosphate synthase, gene trpC (DP1622), UniProt Q6AMS4, EC 4.1.1.48
  1-(2-carboxyphenylamino)-1-deoxy-D-ribulose 5-phosphate + H(+) = (1S,2R)-1-C-(indol-3-yl)glycerol 3-phosphate + CO2 + H2O [RHEA:23476]
  Evidence for the pathway: by sequence model
Step 5 of 5: Tryptophan synthase alpha chain, gene trpA (DP1630), UniProt Q6AMR6, EC 4.2.1.20
  (1S,2R)-1-C-(indol-3-yl)glycerol 3-phosphate + L-serine = D-glyceraldehyde 3-phosphate + L-tryptophan + H2O [RHEA:10532]
  Function: The alpha subunit is responsible for the aldol cleavage of indoleglycerol phosphate to indole and glyceraldehyde 3-phosphate.
  Evidence for the pathway: by sequence model
